A biochemical reaction

Equation:
3'-Phosphoadenylyl sulfate + Galactosyl-1-alkyl-2-acylglycerol <=> Adenosine 3',5'-bisphosphate + Seminolipid

Compounds:
3'-Phosphoadenylyl sulfate (C00053, C10H15N5O13P2S)
Adenosine 3',5'-bisphosphate (C00054, C10H15N5O10P2)
Seminolipid (C20825, C10H16O12SR2)
Galactosyl-1-alkyl-2-acylglycerol (C20859, C10H16O9R2)

Substrate-product pairs:
3'-Phosphoadenylyl sulfate / Adenosine 3',5'-bisphosphate (RC00007)
Seminolipid / Galactosyl-1-alkyl-2-acylglycerol (RC00231)

Pathways:
Ether lipid metabolism (map00565)
Metabolic pathways (map01100)

Modules:
Sulfoglycolipids biosynthesis, ceramide/1-alkyl-2-acylglycerol => sulfatide/seminolipid (M00067)

The reaction described above: 3'-phosphoadenylyl-sulfate:1-alkyl-2-acyl-3-beta-galactosyl-sn-glycerol 3'-sulfotransferase
KEGG reaction R10805

Enzymes:
galactosylceramide sulfotransferase (EC 2.8.2.11)

Orthologs:
galactosylceramide sulfotransferase (GAL3ST1, K01019): human GAL3ST1
